MNXR183495: reaction in the MetaNetX namespace

Reaction: L-fucono-1,5-lactone (MNXM16902) + H2O (WATER) = H(+) (MNXM1) + D-fuconate (MNXM736562)
Mass and charge balanced.
Compounds:
- L-fucono-1,5-lactone (MNXM16902; chebi:81457), C6H10O5, charge 0, SMILES C[C@@H]1OC(=O)[C@@H](O)[C@H](O)[C@@H]1O
- H2O (WATER; mnx:WATER), H2O, charge 0, SMILES [H]O[H]
- H(+) (MNXM1; mnx:PROTON), H, charge 1, SMILES [H+]
- D-fuconate (MNXM736562; chebi:35372), C6H11O6, charge -1, SMILES C[C@@H](O)[C@H](O)[C@H](O)[C@@H](O)C(=O)[O-]

The same reaction in each source database:
- ModelSEED rxn40431: H2O + L-Fucono-1,5-lactone = H+ + L-Fuconate
